Organism: Arabidopsis thaliana
Source: ATRM (Arabidopsis Transcriptional Regulatory Map)

Repressed targets (2):
- CBF2 (AT4G25470), C-repeat/DRE binding factor 2: PMID 19837816
- CBF1 (AT4G25490), C-repeat/DRE binding factor 1: PMID 19837816

Regulon: PIF7 regulon
Regulator gene: AT5G61270, phytochrome-interacting factor7
